EC 2.3.2.8: arginyltransferase (BRENDA) (part 1 of 3)
Reaction: L-arginyl-tRNAArg + protein = tRNAArg + L-arginyl-[protein]
Class: Transferases > Acyltransferases > Aminoacyltransferases
Synonyms: Arg-tRNA transferase, Arg-tRNA-protein transferase, Arg-tRNA-proteintransferase, arginyl tRNA transferase, arginyl-transfer ribonucleate-protein aminoacyltransferase, arginyl-transfer ribonucleate-protein transferase, arginyl-transferase, arginyl-tRNA protein transferase, arginyl-tRNA-protein transferase, arginyl-tRNA-protein transferase 1, arginyl-tRNA:protein arginyltransferase, arginyltransferase, ATE, Ate1, ATE1-1, ATE1-2, Ate1-3, Ate1-4, L-arginyltransferase, R-transferase
MetaCyc pathways: Arg/N-end rule pathway (eukaryotic)

Deutch, C.E. Aminoacyl-tRNA: protein transferases (1984), Methods Enzymol., 106, 198-205.
Organisms: Oryctolagus cuniculus
Natural substrates and products: L-arginyl-tRNAArg + acceptor protein -> tRNAArg + L-arginyl-[acceptor protein]
Substrates and products: L-arginyl-tRNAArg + acceptor protein -> tRNAArg + L-arginyl-[acceptor protein] (acceptor proteins require an acidic amino terminus, an Asp- or Glu-residue at the acceptor site)
Specific activity: 0.114 µmol/min/mg
Localisation: cytoplasm (soluble)
Source tissue: liver
Storage: 0°C, concentrated enzyme solution, 20% glycerol, t1/2: about 1 week

Soffer, R.L.; Horinishi, H. Enzymic modification of proteins. I. General characteristics of the arginine-transfer reaction in rabbit liver cytoplasm (1969), J. Mol. Biol., 43, 163-175.
Organisms: Oryctolagus cuniculus
Protein: rabbit
Natural substrates and products: L-arginyl-tRNAArg + acceptor protein -> tRNAArg + L-arginyl-[acceptor protein] (catalyzes post-translational ribosome-independent modification of certain acceptor proteins)
Substrates and products: L-arginyl-tRNAArg + acceptor protein -> tRNAArg + L-arginyl-[acceptor protein] (addition to amino-terminus); L-arginyl-tRNAArg + albumin -> tRNAArg + L-arginyl-albumin (from bovine serum); L-arginyl-tRNAArg + fructose diphosphatase -> tRNAArg + L-Arg-[fructose diphosphatase] (from rabbit liver); L-arginyl-tRNAArg + insulin -> tRNAArg + L-arginyl-[insulin]; L-arginyl-tRNAArg + thyroglobulin -> tRNAArg + L-arginyl-[thyroglobulin]
Metals and ions: K+ (requirement for monovalent cations); inactive with Mg2+; Na+ (requirement for monovalent cations); NH4+ (requirement for monovalent cations)
Activators (+): 2-mercaptoethanol
Inhibitors (-): no inhibition by puromycin
Specific activity: 0.00084 µmol/min/mg
Localisation: cytoplasm (soluble)
Source tissue: liver
Temperature optimum: 37 °C (assay at)
Stability: freezing inactivates
Storage: -20°C, crude enzyme, at least 6 months; 0°C, partially purified, 75% loss of activity within 1 week
Purification: partial

Soffer, R.L. Enzymatic modification of proteins. II. Purification and properties of the arginyl transfer ribonucleic acid-protein transferase from rabbit liver cytoplasm (1970), J. Biol. Chem., 245, 731-737.
Organisms: Oryctolagus cuniculus
Natural substrates and products: L-arginyl-tRNAArg + acceptor protein -> tRNAArg + L-arginyl-[acceptor protein]
Substrates and products: L-arginyl-tRNAArg + albumin -> tRNAArg + L-arginyl-albumin (from bovine serum, accepts 1 mol arginine/mol); L-arginyl-tRNAArg + fructose diphosphatase -> tRNAArg + L-Arg-[fructose diphosphatase] (from rabbit liver); L-arginyl-tRNAArg + insulin -> tRNAArg + L-arginyl-[insulin] (less effective); L-arginyl-tRNAArg + thyroglobulin -> tRNAArg + L-arginyl-[thyroglobulin] (accepts 2 mol arginine/mol); L-arginyl-tRNAArg + transaldolase -> tRNAArg + L-arginyl-[transaldolase] (I and III from Candida)
Metals and ions: K+ (requirement, optimal concentration is 0.2 M); K+ (requirement for monovalent cations)
Activators (+): 2-mercaptoethanol (requirement, 0.1 M, stabilizes the enzyme in a reduced state); dithiothreitol (requirement, 0.01 M stabilizes the enzyme in a reduced state)
Specific activity: 0.114 µmol/min/mg
Localisation: cytoplasm (soluble)
Source tissue: liver
pH optimum: 8.6-9.4
pH range: 8-9.8 (about half-maximal activity at pH 8.0, about 80% of maximal activity at pH 9.8)
Temperature optimum: 37 °C (assay at)
Stability: 2-mercaptoethanol or dithiothreitol stabilize during storage; glycerol, 20%, stabilizes concentrated enzyme solutions during storage; polyethylene glycol, 30%, stabilizes concentrated solutions during storage
Storage: 0°C, concentrated enzyme solution, 20% glycerol, t1/2: about 1 week
Purification: 7000fold

Soffer, R.L. Peptide acceptors in the arginine transfer reaction (1973), J. Biol. Chem., 248, 2918-2921.
Organisms: Oryctolagus cuniculus
Natural substrates and products: L-arginyl-tRNAArg + acceptor protein -> tRNAArg + L-arginyl-[acceptor protein]
Substrates and products: L-arginyl-tRNAArg + albumin -> tRNAArg + L-arginyl-albumin (from bovine serum); L-arginyl-tRNAArg + L-Asp-L-Ala -> tRNAArg + L-Arg-L-Asp-L-Ala (other dipeptides: overview); L-arginyl-tRNAArg + L-aspartic acid -> tRNAArg + L-Arg-L-Asp (poor substrate); L-arginyl-tRNAArg + L-cystinyl-bis-L-Ala -> tRNAArg + L-Arg-L-cystinyl-bis-L-Ala (poor substrate); L-arginyl-tRNAArg + L-Glu-L-Ala -> tRNAArg + L-Arg-L-Glu-L-Ala (other dipeptides: overview, not dipeptides with D-Glu); L-arginyl-tRNAArg + L-Glu-L-Ala-L-Ala -> tRNAArg + L-Arg-L-Glu-L-Ala-L-Ala (other tripeptides: overview); L-arginyl-tRNAArg + L-glutamic acid -> tRNAArg + L-Arg-L-Glu (poor substrate); L-arginyl-tRNAArg + L-isoasparagine -> tRNAArg + L-arginyl-L-isoasparagine (non-peptide-derivatives of dicarboxylic amino acids with blocked alpha-carboxyl group and unsubstituted beta- or gamma-carboxyl group, such as isoasparagine and isoglutamine); L-arginyl-tRNAArg + L-isoglutamine -> tRNAArg + L-arginyl-L-isoglutamine (non-peptide-derivatives of dicarboxylic amino acids with blocked alpha-carboxyl group and unsubstituted beta- or gamma-carboxyl group, such as isoasparagine and isoglutamine)
Inhibitors (-): Di- and tripeptides (with glutamyl-, asparagyl- and to a lesser extent cystinyl-NH2-terminal residues, competitive to bovine serum albumin acceptor); isoasparagine; isoglutamine
Ki: overview: di- and tripeptide inhibitors
Source tissue: liver

Kato, M. Heparin as an inhibitor of L-arginyl-tRNA: protein arginyltransferase (1983), J. Biochem., 94, 2015-2022.
Organisms: Rattus norvegicus, Saccharomyces cerevisiae, Sus scrofa
Protein: hog [Sus scrofa]
Natural substrates and products: L-arginyl-tRNAArg + acceptor protein -> tRNAArg + L-arginyl-[acceptor protein] [Rattus norvegicus, Sus scrofa, Saccharomyces cerevisiae]
Substrates and products: L-arginyl-tRNAArg + alpha lactalbumin -> tRNAArg + L-arginyl-[lactalbumin] [Sus scrofa]
Inhibitors (-): heparin (50% inhibition at 0.05 mg/ml, kinetics, competitive to L-arginyl-tRNA) [Rattus norvegicus, Saccharomyces cerevisiae, Sus scrofa]; no inhibition by chondroitinsulfate A, B or C, hyaluronic acid, D-glucosamine N-sulfate, D-glucose 6-sulfate, D-glucosamine, D-galactosamine, N-acetyl-D-glucosamine, N-acetyl-D-galactosamine, D-xylose, D-glucuronic acid [Rattus norvegicus, Saccharomyces cerevisiae, Sus scrofa]; putrescine (above 30 mM) [Sus scrofa]; spermidine (competitive to L-arginyl-tRNA) [Rattus norvegicus, Saccharomyces cerevisiae, Sus scrofa]; spermine (competitive to L-arginyl-tRNA) [Rattus norvegicus, Saccharomyces cerevisiae, Sus scrofa]
Ki: 0.0008 mM for spermine [Sus scrofa]; 0.0015 mM for heparin [Sus scrofa]
KM: 0.0005 mM for arginyl-tRNA [Sus scrofa]
Specific activity: 2.3 µmol/min/mg (after addition of inhibitors during purification) [Sus scrofa]
Localisation: cytoplasm (soluble) [Rattus norvegicus, Sus scrofa, Saccharomyces cerevisiae]
Source tissue: kidney [Rattus norvegicus, Sus scrofa]; spleen [Rattus norvegicus]
Purification: affinity chromatography on heparin-Sepharose, homogeneity [Sus scrofa]

Kato, M.; Nozawa, Y. Complete purification of arginyl-tRNA:protein arginyltransferase from hog kidney and production of its antibody (1984), Anal. Biochem., 143, 361-367.
Organisms: Sus scrofa
Protein: hog
Natural substrates and products: L-arginyl-tRNAArg + acceptor protein -> tRNAArg + L-arginyl-[acceptor protein]
Inhibitors (-): antibodies to hog enzyme prepared in rabbit
Specific activity: 7.6 µmol/min/mg
Localisation: cytoplasm (soluble)
Source tissue: kidney
Subunits: x * 35000, SDS-PAGE
Molecular weight: 35000 Da (x * 35000, SDS-PAGE)
Stability: phosphate, 0.04 M, stabilizes
Storage: 4°C, concentrated enzyme solution, 0.5 M phosphate-KOH-buffer, pH 7.8, 0.1 M 2-mercaptoethanol, up to 6 months; 4°C, purified, 0.05 M Tris-HCl buffer, pH 8.0, 0.1 M 2-mercaptoethanol, 0.09 M KCl, 0.02 M spermine, 1 week
Purification: affinity chromatography on heparin-Sepharose and angiotensin II-Sepharose combined with affinity elution with lactalbumin

Ciechanover, A.; Ferber, S.; Ganoth, D.; Elias, S.; Avram, H.; Arfin, S. Purification and characterization of arginyl-tRNA-protein transferase from rabbit reticulocytes. Its involvement in post-translational modification and degradation of acidic NH2 termini substrates of the ubiquitin pathway (1988), J. Biol. Chem., 263, 11155-11167.
Organisms: Oryctolagus cuniculus
Natural substrates and products: L-arginyl-tRNAArg + acceptor protein -> tRNAArg + L-arginyl-[acceptor protein] (possibly involved in degradation of proteins with acidic NH2-termini); L-arginyl-tRNAArg + acceptor protein -> tRNAArg + L-arginyl-[acceptor protein] (catalyzes post-translational ribosome-independent modification of certain acceptor proteins)
Substrates and products: L-arginyl-tRNAArg + acceptor protein -> tRNAArg + L-arginyl-[acceptor protein]; L-arginyl-tRNAArg + albumin -> tRNAArg + L-arginyl-albumin (from bovine serum); L-arginyl-tRNAArg + alpha lactalbumin -> tRNAArg + L-arginyl-[lactalbumin] (bovine); L-arginyl-tRNAArg + immunoglobulin -> tRNAArg + L-arginyl-[immunoglobulin] (kappa-light chain of immunoglobulin); L-arginyl-tRNAArg + trypsin inhibitor -> tRNAArg + L-arginyl-[trypsin inhibitor] (from soybean)
Inhibitors (-): Di- and tripeptides (most potent inhibitor is Glu-Val-Phe, inhibits transfer of arginine to acceptor proteins); L-Glu-L-Val-L-Phe
Ki: 0.02 mM for Glu-Val-Phe
Specific activity: 0.0047 µmol/min/mg; 1.3 µmol/min/mg
Source tissue: reticulocyte
Subunits: multienzyme complex of several molecules of arginyl-tRNA synthetase and arginyl-tRNA-protein transferase
Molecular weight: 360000 Da (multienzyme complex of several molecules of arginyl-tRNA synthetase and arginyl-tRNA-protein transferase, gel filtration)
Purification: partial

Soffer, R.L. The arginine transfer reaction (1968), Biochim. Biophys. Acta, 155, 228-240.
Organisms: Ovis aries
Localisation: cytoplasm (soluble)
Source tissue: thyroid gland

Kaji, H. Amino-terminal arginylation of chromosomal proteins by arginyl-tRNA (1976), Biochemistry, 15, 5121-5125.
Organisms: Mus musculus, Mus musculus BALB/c
Protein: BALB/c [Mus musculus, Mus musculus BALB/c]
Natural substrates and products: L-arginyl-tRNAArg + acceptor protein -> tRNAArg + L-arginyl-[acceptor protein] [Mus musculus, Mus musculus BALB/c]
Substrates and products: L-arginyl-tRNAArg + acceptor protein -> tRNAArg + L-arginyl-[acceptor protein] (addition to amino-terminus) [Mus musculus, Mus musculus BALB/c]
Metals and ions: K+ (required for arginylation of chromatin) [Mus musculus]
Activators (+): 2-mercaptoethanol (essential for arginylation of chromatin) [Mus musculus]
Inhibitors (-): DNAse [Mus musculus]; RNase (complete inhibition) [Mus musculus]
pH range: 7.2-7.8 [Mus musculus]

Kaji, H.; Novelli, G.D.; Kaji, A. A soluble amino acid incorporation system from rat liver (1963), Biochim. Biophys. Acta, 76, 474-477.
Organisms: Rattus norvegicus

Kwon, Y.T.; Kashina, A.S.; Davydov, I.V.; Hu, R.G.; An, J.Y.; Seo, J.W.; Du, F.; Varshavsky, A. An essential role of N-terminal arginylation in cardiovascular development (2002), Science, 297, 96-99.
Organisms: Mus musculus
Protein: deletion mutant
Natural substrates and products: L-arginyl-tRNAArg + acceptor protein -> tRNAArg + L-arginyl-[acceptor protein] (involved in ubiquitin mediated protein degradation)
Substrates and products: L-arginyl-tRNAArg + acceptor protein -> tRNAArg + L-arginyl-[acceptor protein]; L-arginyl-tRNAArg + alpha lactalbumin -> tRNAArg + L-arginyl-[lactalbumin]; L-arginyl-tRNAArg + Asp-beta-galactosidase -> tRNAArg + L-arginyl-Asp-beta-galactosidase; L-arginyl-tRNAArg + L-Glu-[beta-galactosidase] -> tRNAArg + L-Arg-L-Glu-[beta-galactosidase]

Kwon, Y.T.; Kashina, A.S.; Varshavsky, A. Alternative splicing results in differential expression, activity, and localization of the two forms of arginyl-tRNA-protein transferase, a component of the N-end rule pathway (1999), Mol. Cell. Biol., 19, 182-193.
Organisms: Homo sapiens, Mus musculus
Protein: ATE1 (O95260) [Homo sapiens]; Ate1 (Q9Z2A5) [Mus musculus]
Natural substrates and products: L-arginyl-tRNAArg + acceptor protein -> tRNAArg + L-arginyl-[acceptor protein] [Mus musculus, Homo sapiens]
Substrates and products: L-arginyl-tRNAArg + acceptor protein -> tRNAArg + L-arginyl-[acceptor protein] (ATE1-2p is less active than ATE1-1p) [Mus musculus]
Localisation: cytosol (ATE1-1p) [Mus musculus]; nucleus (ATE1-1p and ATE1-2p) [Mus musculus]
Source tissue: fibroblast (embryonic) [Mus musculus]; HEK-293 cell [Homo sapiens]
Cloning: 2 species: Ate1-1 Ate1-2, fusion protein with green fluorescent protein [Mus musculus]

Li, J.; Pickart, C.M. Inactivation of arginyl-tRNA protein transferase by a bifunctional arsenoxide: Identification of residues proximal to the arsenoxide site (1995), Biochemistry, 34, 139-147.
Organisms: Saccharomyces cerevisiae
Natural substrates and products: L-arginyl-tRNAArg + acceptor protein -> tRNAArg + L-arginyl-[acceptor protein] (involved in ubiquitin mediated protein degradation)
Substrates and products: L-arginyl-tRNAArg + acceptor protein -> tRNAArg + L-arginyl-[acceptor protein]
Inhibitors (-): aminophenylarsenoxide (50% inhibition at 0.0025 mM); N-ethylmaleimide (rapid inactivation at 0.2 mM); p-[(bromoacetyl)amino]phenylarsenoxide (irreversible, potent inhibitor); phenylarsenoxide (inhibition below 0.005 mM is fully reversed by excess dithiothreitol)
kcat: 0.0667 s-1 for L-Arginyl-tRNA
Localisation: soluble
Variants: C315A (full enzyme activity)
Molecular weight: 58000 Da (SDS-PAGE)
Purification: homogeneity

Takao, K.; Samejima, K. Arginyl-tRNA-protein transferase activities in crude supernatants of rat tissues (1999), Biol. Pharm. Bull., 22, 1007-1009.
Organisms: Rattus norvegicus
Protein: male Sprague-Dawley
Natural substrates and products: L-arginyl-tRNAArg + acceptor protein -> tRNAArg + L-arginyl-[acceptor protein]
Substrates and products: L-arginyl-tRNAArg + N-L-aspartyl-N'-dansylamido-1,4-butanediamine -> tRNAArg + N-(L-arginyl-L-aspartyl)-N'-dansylamido-1,4-butanediamine
Specific activity: specific activity depends on type and age of tissue, picomolar range
Source tissue: blood; brain; eye; kidney; liver; lung; prostate gland; spleen; stomach; testis; thymus

Takao, K.; Xu, Y.J.; Samejima, K.; Shirahata, A.; Nitsu, M. Preparation and usefulness of some fluorogenic substrates for assay of arginyl-tRNA-Protein transferase by HPLC (1999), Anal. Biochem., 267, 373-381.
Organisms: Sus scrofa
Protein: hog
Substrates and products: L-arginyl-tRNAArg + N-L-aspartyl-N'-dansylamido-1,4-butanediamine -> tRNAArg + N-(L-arginyl-L-aspartyl)-N'-dansylamido-1,4-butanediamine (i.e. Asp(4)DNS; product: i.e. ArgAsp(4)DNS)
KM: 0.03 mM for N-L-aspartyl-N'-dansylamido-1,4-butanediamine
Source tissue: kidney

Yoshida, S.; Ito, M.; Callis, J.; Nishida, I.; Watanabe, A. A delayed leaf senescence mutant is defective in arginyl-tRNA: protein arginyltransferase, a component of the N-end rule pathway in Arabidopsis (2002), Plant J., 32, 129-137.
Organisms: Arabidopsis thaliana
Organism: delayed-leaf-senescence mutant

Barker, C.R.; Mouchel, N.A.; Jenkins, J.R. The identification and characterisation of a functional interaction between arginyl-tRNA-protein transferase and topoisomerase II (2006), Biochem. Biophys. Res. Commun., 342, 596-604.
Organisms: Saccharomyces cerevisiae
Natural substrates and products: interaction of enzyme and N-terminal domain of topoisomerase II. Role in Ate1 in modulating the level of topoisomerase through the cell cycle
Subunits: interaction of enzyme and N-terminal domain of topoisomerase II

Rai, R.; Mushegian, A.; Makarova, K.; Kashina, A. Molecular dissection of arginyltransferases guided by similarity to bacterial peptidoglycan synthases (2006), EMBO Rep., 7, 800-805.
Organisms: Mus musculus
Substrates and products: L-arginyl-tRNA + L-Asp-beta-galactosidase -> tRNA + L-arginyl-L-Asp-beta-galactosidase; L-arginyl-tRNAArg + L-Arg-[beta-galactosidase] -> tRNAArg + L-Arg-L-Arg-[beta-galactosidase]; L-arginyl-tRNAArg + L-Glu-[beta-galactosidase] -> tRNAArg + L-Arg-L-Glu-[beta-galactosidase]; L-arginyl-tRNAArg + L-Met-[beta-galactosidase] -> tRNAArg + L-Arg-L-Met-[beta-galactosidase]
Variants: F313A (slight decrease in activity); K417A (no detectable enzymatic activity); P370A (increase in activity, especially on Asp-containing substrate); Y416A (no effect on Asp-containing substrate, but affects Glu-containing substrate)

Hu, R.G.; Brower, C.S.; Wang, H.; Davydov, I.V.; Sheng, J.; Zhou, J.; Kwon, Y.T.; Varshavsky, A. Arginyltransferase, its specificity, putative substrates, bidirectional promoter, and splicing-derived isoforms (2006), J. Biol. Chem., 281, 32559-32573.
Organisms: Mus musculus
Protein: gene ATE-1 specifies at least six isoforms which are produced through alternative splicing and are expressed at varying levels in mouse tissues
Natural substrates and products: L-Arg-tRNAArg + glucose-related protein 78 -> tRNAArg + L-Arg-[glucose-related protein 78]; L-Arg-tRNAArg + protein-disulfide isomerase -> tRNAArg + L-Arg-[protein-disulfide isomerase]

Decca, M.B.; Bosc, C.; Luche, S.; Brugiere, S.; Job, D.; Rabilloud, T.; Garin, J.; Hallak, M.E. Protein arginylation in rat brain cytosol: a proteomic analysis (2006), Neurochem. Res., 31, 401-409.
Organisms: Rattus norvegicus
Natural substrates and products: L-Arg-tRNA + apolipoprotein A-I -> tRNAArg + L-Arg-[apolipoprotein A-I]; L-Arg-tRNAArg + alpha-1-antitrypsin -> tRNAArg + L-Arg-[alpha-1-antitrypsin]; L-Arg-tRNAArg + apolipoprotein E -> tRNAArg + L-Arg-[apolipoprotein E]; L-Arg-tRNAArg + calreticulin -> tRNAArg + L-Arg-[calreticulin]; L-Arg-tRNAArg + contrapsin-like protease inhibitor-3 -> tRNAArg + L-Arg-[contrapsin-like protease inhibitor-3]; L-Arg-tRNAArg + hemopexin -> tRNAArg + L-Arg-[hemopexin]; substrates may reach the cytosol by retro-translocation from the endoplasmic reticulum and then be arginylated
Localisation: cytosol
Source tissue: brain

Rai, R.; Kashina, A. Identification of mammalian arginyltransferases that modify a specific subset of protein substrates (2005), Proc. Natl. Acad. Sci. USA, 102, 10123-10128.
Organisms: Mus musculus
Protein: recombinant enzyme, forms Ate1-3 and Ate1-4 of enzyme resulting from alternative splicing are specific for N-terminal Cys residues
Substrates and products: L-Arg-tRNAArg + Cys-beta-galactosidase -> tRNaArg + L-Arg-L-Cys-beta-galactosidase (substrate only for isoforms Ate1-3, Ate1-4); isoforms Ate1-3, Ate1-4, no substrate: proteins containing N-terminal Asp or Glu
Source tissue: kidney (isoforms Ate1-3, Ate1-4); liver (isoform Ate1-4); testis (isoform Ate1-3)
Names used: Ate1-3; Ate1-4

Rai, R.; Wong, C.C.; Xu, T.; Leu, N.A.; Dong, D.W.; Guo, C.; McLaughlin, K.J.; Yates, J.R.; Kashina, A. Arginyltransferase regulates alpha cardiac actin function, myofibril formation and contractility during heart development (2008), Development, 135, 3881-3889.
Organisms: Mus musculus
Protein: Ate1 (Q9Z2A5)
Natural substrates and products: L-arginyl-tRNAArg + protein -> tRNAArg + L-arginyl-[protein]
Substrates and products: L-arginyl-tRNAArg + alpha cardiac actin -> tRNAArg + L-arginyl-[alpha cardiac actin]
Function: physiological function (posttranslational arginylation mediated by Ate1 is essential for cardiovascular development and angiogenesis and directly affects the myocardium structure in the developing heart)
Localisation: myofibril
Source tissue: cardiac myocyte; heart
Cloning: a targeting vector is constructed to generate Ate1-deficient mice
Names used: arginyltransferase; Ate1

Leu, N.A.; Kurosaka, S.; Kashina, A. Conditional Tek promoter-driven deletion of arginyltransferase in the germ line causes defects in gametogenesis and early embryonic lethality in mice (2009), PLoS ONE, 4, e7734.
Organisms: Mus musculus
Protein: Ate1 (Q9Z2A5)
Natural substrates and products: L-arginyl-tRNAArg + protein -> tRNAArg + L-arginyl-[protein]
Function: physiological function (Ate1 plays a role in the regulation of cytoskeleton and is essential for cardiovascular development and angiogenesis)
Cloning: a targeting vector is constructed to generate Ate1-deficient mice
Names used: arginyltransferase; Ate1

Brower, C.S.; Varshavsky, A. Ablation of arginylation in the mouse N-end rule pathway: loss of fat, higher metabolic rate, damaged spermatogenesis, and neurological perturbations (2009), PLoS ONE, 4, e7757.
Organisms: Mus musculus
Protein: Ate1 (Q9Z2A5)
Natural substrates and products: L-arginyl-tRNAArg + protein -> tRNAArg + L-arginyl-[protein]
Substrates and products: L-arginyl-tRNAArg + Rgs16 regulator of G protein -> tRNAArg + L-arginyl-[Rgs16 regulator of G protein]; L-arginyl-tRNAArg + Rgs4 regulator of G protein -> tRNAArg + L-arginyl-[Rgs4 regulator of G protein]; L-arginyl-tRNAArg + Rgs5 regulator of G protein -> tRNAArg + L-arginyl-[Rgs5 regulator of G protein]
Function: physiological function (N-terminal arginylation of intracellular proteins by Arg-tRNA-protein transferase is a part of the N-end rule pathway of protein degradation)
Source tissue: brain; brown adipose tissue; heart; kidney; liver; muscle; white adipose tissue
Molecular weight: 60000 Da (determined by SDS-PAGE and Western Blot analysis)
Cloning: mouse genomic DNA encoding Ate1 is isolated from a BAC library, Ate1-deficient mouse strains are constructed
Names used: Arg-tRNA-protein transferase; arginyl-tRNA-protein transferase 1; arginyltransferase; Ate1; R-transferase

Hu, R.; Wang, H.; Xia, Z.; Varshavsky, A. The N-end rule pathway is a sensor of heme (2008), Proc. Natl. Acad. Sci. USA, 105, 76-81.
Organisms: Mus musculus, Saccharomyces cerevisiae
Natural substrates and products: L-arginyl-tRNAArg + protein -> tRNAArg + L-arginyl-[protein] [Mus musculus, Saccharomyces cerevisiae]
Inhibitors (-): hemin (Fe3+-heme, inhibits arginyl-transferase through a redox mechanism that involves the formation of disulfide between the enzymes Cys-71 and Cys-72 residues) [Mus musculus, Saccharomyces cerevisiae]
Function: physiological function (N-terminal arginylation of intracellular proteins by Arg-tRNA-protein transferase is a part of the N-end rule pathway of protein degradation) [Mus musculus, Saccharomyces cerevisiae]
Names used: Arg-tRNA-protein transferase [Mus musculus, Saccharomyces cerevisiae]; arginyl-transferase [Mus musculus, Saccharomyces cerevisiae]; Ate1 [Mus musculus, Saccharomyces cerevisiae]; R-transferase [Mus musculus, Saccharomyces cerevisiae]

Holman, T.J.; Jones, P.D.; Russell, L.; Medhurst, A.; Ubeda Tomas, S.; Talloji, P.; Marquez, J.; Schmuths, H.; Tung, S.A.; Taylor, I.; Footitt, S.; Bachmair, A.; Theodoulou, F.L.; Holdsworth, M.J. The N-end rule pathway promotes seed germination and establishment through removal of ABA sensitivity in Arabidopsis (2009), Proc. Natl. Acad. Sci. USA, 106, 4549-4554.
Organisms: Arabidopsis thaliana
Protein: ATE1 (Q9ZT48)
Natural substrates and products: L-arginyl-tRNAArg + protein -> tRNAArg + L-arginyl-[protein]
Source tissue: seedling
Names used: arginyl-tRNA:protein arginyltransferase; ATE; Ate1

Saha, S.; Wang, J.; Buckley, B.; Wang, Q.; Lilly, B.; Chernov, M.; Kashina, A. Small molecule inhibitors of arginyltransferase regulate arginylation-dependent protein degradation, cell motility, and angiogenesis (2012), Biochem. Pharmacol., 83, 866-873.
Organisms: Mus musculus
Substrates and products: L-arginyl-tRNAArg + bovine serum albumin -> tRNAArg + L-arginyl-[bovine serum albumin]; L-arginyl-tRNAAsp + beta-actin -> tRNAAsp + L-arginyl-[beta-actin]
Inhibitors (-): aurothioglucose (complete inhibition at 0.003 mM); Disulfiram (complete inhibition at 0.003 mM); merbromin; Reactive blue 2; suramin (complete inhibition at 0.001 mM); Tannic acid (complete inhibition at 0.001 mM)
IC50: 0.00028 mM for Tannic acid (in 50 mM HEPES pH 7.5, 25 mM KCl, 15 mM MgCl2, 0.1 mM dithiothreitol, at 37°C); 0.00034 mM for merbromin (in 50 mM HEPES pH 7.5, 25 mM KCl, 15 mM MgCl2, 0.1 mM dithiothreitol, at 37°C); 0.00043 mM for suramin (in 50 mM HEPES pH 7.5, 25 mM KCl, 15 mM MgCl2, 0.1 mM dithiothreitol, at 37°C); 0.00097 mM for Reactive blue 2 (in 50 mM HEPES pH 7.5, 25 mM KCl, 15 mM MgCl2, 0.1 mM dithiothreitol, at 37°C)
Function: malfunction (impairments of arginyltransferase ATE1 are implicated in congenital heart defects, obesity, cancer, and neurodegeneration); physiological function (posttranslational arginylation mediated by arginyltransferase (ATE1) is an emerging major regulator of embryogenesis and cell physiology)
Names used: Ate1

Wang, J.; Han, X.; Saha, S.; Xu, T.; Rai, R.; Zhang, F.; Wolf, Y.I.; Wolfson, A.; Yates, J.R.; Kashina, A. Arginyltransferase is an ATP-independent self-regulating enzyme that forms distinct functional complexes in vivo (2011), Chem. Biol., 18, 121-130.
Organisms: Mus musculus
Substrates and products: L-arginyl-tRNAArg + bovine alpha-lactalbumin -> tRNAArg + L-arginyl-[bovine alpha-lactalbumin] (higher activity is detected with isoforms ATE1-1 (100%) and ATE1-2 (85%), and weaker activity is detected with isoforms ATE1-3 (18%) and ATE1-4 (4%)); L-arginyl-tRNAArg + bovine serum albumin -> tRNAArg + L-arginyl-[bovine serum albumin] (high activity is detected with isoforms ATE1-1 (100%) and ATE1-2 (95%), and weaker activity is detected with isoforms ATE1-3 (10%) and ATE1-4 (4%)); ATE1 is capable of self-arginylation in vitro and in vivo; the arginylation reaction does not require the formation of an ATE1-arginyl-tRNA synthetase complex or the presence of ATP
Cofactors: the enzyme is independent of ATP
Localisation: cytosol; ribosome
Subunits: x * 60000, isoform ATE1-2, SDS-PAGE
Molecular weight: 60000 Da (x * 60000, isoform ATE1-2, SDS-PAGE)
Cloning: expressed in Escherichia coli BL21(DE3) cells
Purification: Ni-NTA column chromatography
Names used: Ate1; ATE1-1 (isoform); ATE1-2 (isoform); Ate1-3 (isoform); Ate1-4 (isoform)

Wang, J.; Han, X.; Wong, C.C.; Cheng, H.; Aslanian, A.; Xu, T.; Leavis, P.; Roder, H.; Hedstrom, L.; Yates, J.R.; Kashina, A. Arginyltransferase ATE1 catalyzes midchain arginylation of proteins at side chain carboxylates in vivo (2014), Chem. Biol., 21, 331-337.
Organisms: Mus musculus
Natural substrates and products: L-arginyl-tRNAArg + protein -> tRNAArg + L-arginyl-[protein] (the enzyme catalyzes mid-chain arginylation of proteins at side chain carboxylates in vivo. N-terminal arginylation of the peptide substrates occurs by the alpha amino group)
Substrates and products: L-arginyl-tRNAArg + DDIAALVVDNGSGMCK -> tRNAArg + ?; L-arginyl-tRNAArg + RDDIAALVVDNGSGMCK -> tRNAArg + ?
Cloning: expressed in Escherichia coli BL21(DE3) cells
Names used: Arg-tRNA-proteintransferase; Ate1

Carpio, M.A.; Decca, M.B.; Lopez Sambrooks, C.; Durand, E.S.; Montich, G.G.; Hallak, M.E. Calreticulin-dimerization induced by post-translational arginylation is critical for stress granules scaffolding (2013), Int. J. Biochem. Cell Biol., 45, 1223-1235.
Organisms: Mus musculus
Natural substrates and products: L-arginyl-tRNAArg + calreticulin -> tRNAArg + L-arginyl-[calreticulin]
Names used: arginyl-tRNA protein transferase; Ate1

Ribeiro, P.A.; Ribeiro, J.P.; Minozzo, F.C.; Pavlov, I.; Leu, N.A.; Kurosaka, S.; Kashina, A.; Rassier, D.E. Contractility of myofibrils from the heart and diaphragm muscles measured with atomic force cantilevers: effects of heart-specific deletion of arginyl-tRNA-protein transferase (2013), Int. J. Cardiol., 168, 3564-3571.
Organisms: Mus musculus
Natural substrates and products: L-arginyl-tRNAArg + protein -> tRNAArg + L-arginyl-[protein]
Function: malfunction (diaphragm myofibrils from enzyme-knockout mice produce an increased force compared to myofibrils from wild type)
Localisation: myofibril
Source tissue: heart
Names used: arginyl-tRNA-protein transferase; Ate1

Cha-Molstad, H.; Sung, K.S.; Hwang, J.; Kim, K.A.; Yu, J.E.; Yoo, Y.D.; Jang, J.M.; Han, D.H.; Molstad, M.; Kim, J.G.; Lee, Y.J.; Zakrzewska, A.; Kim, S.H.; Kim, S.T.; Kim, S.Y.; Lee, H.G.; Soung, N.K.; Ahn, J.S.; Ciechanover, A.; Kim, B.Y.; Kwon, Y.T. Amino-terminal arginylation targets endoplasmic reticulum chaperone BiP for autophagy through p62 binding (2015), Nat. Cell Biol., 17, 917-929.
Organisms: Mus musculus
Natural substrates and products: L-arginyl-tRNAArg + BiP/GRP78 protein -> tRNAArg + L-arginyl-[BiP/GRP78 protein]; L-arginyl-tRNAArg + calreticulin -> tRNAArg + L-arginyl-[calreticulin]; L-arginyl-tRNAArg + protein -> tRNAArg + L-arginyl-[protein]; L-arginyl-tRNAArg + protein disulfide isomerase -> tRNAArg + L-arginyl-[protein disulfide isomerase]
Function: physiological function (N-terminal arginylation by the enzyme is essential for coping with cellular stresses caused by excessive misfolded proteins)
Source tissue: MEF cell
Names used: Arg-tRNA transferase; arginyl-tRNA protein transferase; Ate1; R-transferase

Schuessele, C.; Hoernstein, S.N.; Mueller, S.J.; Rodriguez-Franco, M.; Lorenz, T.; Lang, D.; Igloi, G.L.; Reski, R. Spatio-temporal patterning of arginyl-tRNA protein transferase (ATE) contributes to gametophytic development in a moss (2016), New Phytol., 209, 1014-1027.
Organisms: Physcomitrium patens
Protein: ecotype Gransden 2004
Natural substrates and products: L-arginyl-tRNAArg + protein -> tRNAArg + L-arginyl-[protein]
Expression: enzyme expression is not induced by abscisic acid or cytokinin; up-regulated (enzyme expression is 2fold induced after 3 days and 7-8fold after 7 days of auxin application)
Source tissue: meristem
Subunits: x * 77760, calculated from amino acid sequence
Molecular weight: 77760 Da (x * 77760, calculated from amino acid sequence)
Names used: arginyl-tRNA protein transferase; ATE

Rai, R.; Zhang, F.; Colavita, K.; Leu, N.A.; Kurosaka, S.; Kumar, A.; Birnbaum, M.D.; Gyorffy, B.; Dong, D.W.; Shtutman, M.; Kashina, A. Arginyltransferase suppresses cell tumorigenic potential and inversely correlates with metastases in human cancers (2016), Oncogene, 35, 4058-4068.
Organisms: Homo sapiens
Natural substrates and products: L-arginyl-tRNAArg + protein -> tRNAArg + L-arginyl-[protein]
Function: physiological function (the enzyme is essential for tumor suppression and also participates in suppression of metastatic growth)
Expression: down-regulated (the enzyme is downregulated in several types of human cancer samples at the protein level)
Source tissue: embryonic fibroblast
Application: medicine (arginyltransferase inversely correlates with metastases in human cancers and patient survival)
Names used: arginyltransferase; Ate1